Text mining of the figure suggests these Mus musculus genes: Pv, Grb2, Src, Atf2

Caption: Molecular model of extranuclear functions of PV in promoting thyroid carcinogenesis via the integrin-FAK-cSrc signaling cascade. PV complexes with integrin membrane receptors (e.g., α5β1, see ) and actin cytoskeleton to activate signaling via intracellular key regulators, including cSrc and FAK. FAK undergoes autophosphorylation to provide binding motif for c-Src kinase. FAK is further phosphorylated by c-Src to enhance its activity and to recruit downstream adaptors, such as Grb2, for signal transduction. Activated c-Src via increasing phosphorylation subsequently activates the p38 MAPK pathway. Upon activation of both FAK-c-Src and p38 MAPK-ATF2 signaling pathways, the downstream affected genes, such as MMP-9, are therefore transactivated to increase expression and activity. The shown signal transduction pathway, initiated by PV via protein-protein interaction, promotes invasiveness and migration of thyroid cancer cells to undergo distant metastatic spread.
Paper: Extranuclear signaling of mutated thyroid hormone receptors in promoting metastatic spread in thyroid carcinogenesis. Changxue Lu, et al. Steroids. ;76(9):885-891. PMC3129395, Figure 4
Pathway figure: Molecular model of extranuclear functions of PV in promoting thyroid carcinogenesis via the integrin-FAK-cSrc signaling cascade
